Pathway figure: Gluconeogenesis in cancer cells – repurposing of a starvation-induced metabolic pathway?
Paper: Gluconeogenesis in cancer cells – repurposing of a starvation-induced metabolic pathway?. Gabriele Grasmann, et al. Biochim Biophys Acta Rev Cancer. ;1872(1):24-36. PMC6894939, F5
Possible Homo sapiens genes, matched automatically to the figure's text: FBP1, PCK2, PCK1, PC

Caption: (A) Under high glucose supply, most cancer cells perform glycolysis for biosynthesis, lactate is released. In many cancers, this aerobic glycolysis is facilitated by a downregulation of FBP1, since FBP1 inhibits glycolysis and glycolytic gene expression via enzymatic and non-enzymatic mechanisms. In some tumors, PCK1 or PCK2 act under high or moderate glucose concentrations to regulate TCA cycle flux. (B) Under glucose deprivation, many cancer cells exhibit abbreviated forms of gluconeogenesis via PCK1 or PCK2 and to some extent FBPase, which allows feeding of biosynthetic pathways from lactate or glutamine, if glucose is missing. This promotes cancer cell survival in the hostile, glucose-deprived microenvironment of solid cancers. Additionally, PCK1/2 have a regulatory function on the TCA cycle flux. PCK1/2 and/or FBP1/2 expression occurs in a context-dependent manner and is highly heterogenous among different cancers.
